EC 4.1.1.11: aspartate 1-decarboxylase (BRENDA) (part 3 of 4)
Reaction: L-aspartate = beta-Alanine + CO2

Shen, Y.; Zhao, L.; Li, Y.; Zhang, L.; Shi, G. Synthesis of beta-alanine from L-aspartate using L-aspartate-alpha-decarboxylase from Corynebacterium glutamicum (2014), Biotechnol. Lett., 36, 1681-1686 .
Organisms: Corynebacterium glutamicum, Corynebacterium glutamicum ATCC 13032
Protein: panD (Q9X4N0) [Corynebacterium glutamicum, Corynebacterium glutamicum ATCC 13032]
Natural substrates and products: L-aspartate -> beta-alanine + CO2 [Corynebacterium glutamicum, Corynebacterium glutamicum ATCC 13032]
Specific activity: 103 µmol/min/mg (purified recombinant enzyme, pH 6.0, 37°C) [Corynebacterium glutamicum]
Variants: synthesis of beta-alanine from L-aspartate using L-aspartate-alpha-decarboxylase from Corynebacterium glutamicum recombinantly expressed in Escherichia coli strain BL21(DE3). A pH-stat directed, fed-batch feeding strategy is developed for enzymatic synthesis of beta-alanine to keep the pH value within pH 6.0-7.2 and attenuate substrate inhibition. A maximum conversion of 97.2% is obtained with an initial 5 g L-aspartate/l and another three feedings of 0.5 % w/v L-aspartate at 8 h intervals. The final beta-alanine concentration is 12.85 g/l after 36 h, method optimization, overview. Recombinant enzyme ADC shows best activity in sodium phosphate buffer at pH 6 and more than 80% activity remained between pH 4-7. The Escherichia coli BL21 (DE3)-pET heterologous system provides higher expression efficiency compared with that of homologous expression, which results in a 24fold increase in specific activity of crude enzyme [Corynebacterium glutamicum]
pH optimum: 6 (recombinant enzyme) [Corynebacterium glutamicum]
pH range: 4-9 (activity range, profile overview) [Corynebacterium glutamicum]
Temperature optimum: 55 °C (recombinant enzyme) [Corynebacterium glutamicum]
Temperature range: 30-85 °C (activity range, profile overview) [Corynebacterium glutamicum]
pH stability: 3-8 (purified enzyme, 37°C, over 60% activity remaining within this range, after 12 h) [Corynebacterium glutamicum]; 4-7 (purified enzyme, 37°C, over 80% activity remaining within this range, after 12 h) [Corynebacterium glutamicum]
Thermal stability: 16-37 °C (purified enzyme, completely stable within this range, pH 6.0, after 12 h) [Corynebacterium glutamicum]; 55 °C (purified enzyme, 62% activity remaining, pH 6.0, after 12 h) [Corynebacterium glutamicum]; 70 °C (purified enzyme, complete loss of activity, pH 6.0, after 12 h) [Corynebacterium glutamicum]
Cloning: gene panD, recombinant expression of the enzyme in Escherichia coli strain BL21(DE3) [Corynebacterium glutamicum]
Purification: recombinant enzyme from Escherichia coli strain BL21(DE3) by anion exchange chromatography, ultrafiltration, and gel filtration [Corynebacterium glutamicum]
Names used: ADC [Corynebacterium glutamicum]; ADCC.g [Corynebacterium glutamicum]; L-Aspartate-alpha-decarboxylase [Corynebacterium glutamicum]; PanD [Corynebacterium glutamicum]

Stuecker, T.N.; Bramhacharya, S.; Hodge-Hanson, K.M.; Suen, G.; Escalante-Semerena, J.C. Phylogenetic and amino acid conservation analyses of bacterial L-aspartate-alpha-decarboxylase and of its zymogen-maturation protein reveal a putative interaction domain (2015), BMC Res. Notes, 8, 354 .
Organisms: Bordetella pertussis, Bordetella pertussis Tohama I / ATCC BAA-589 / NCTC 13251, Corynebacterium glutamicum, Corynebacterium glutamicum ATCC 13032 / DSM 20300 / JCM 1318 / LMG 3730 / NCIMB 10025, Halalkalibacterium halodurans, Halalkalibacterium halodurans ATCC BAA-125 / DSM 18197 / FERM 7344 / JCM 9153 / C-125, Legionella pneumophila, Helicobacter pylori, Helicobacter pylori 26695, Klebsiella pneumoniae, Klebsiella pneumoniae ATCC 700721 / MGH 78578, Magnetospirillum magneticum, Magnetospirillum magneticum AMB-1 / ATCC 700264, Moorella thermoacetica, Moorella thermoacetica ATCC 39073 / JCM 9320, Neisseria gonorrhoeae, Neisseria gonorrhoeae ATCC 700825 / FA 1090, Pseudomonas aeruginosa, Pseudomonas aeruginosa ATCC 15692 / DSM 22644 / CIP 104116 / JCM 14847 / LMG 12228 / 1C / PRS 101 / PAO1, Ralstonia solanacearum, Salmonella enterica subsp. enterica serovar Typhimurium, Salmonella enterica subsp. enterica serovar Typhimurium LT2 / SGSC1412 / ATCC 700720
Protein: panD (Q7VXF8) [Bordetella pertussis, Bordetella pertussis Tohama I / ATCC BAA-589 / NCTC 13251]; panD (Q9X4N0) [Corynebacterium glutamicum, Corynebacterium glutamicum ATCC 13032 / DSM 20300 / JCM 1318 / LMG 3730 / NCIMB 10025]; panD (P56065) [Helicobacter pylori, Helicobacter pylori 26695]; panD (A6T4S8) [Klebsiella pneumoniae, Klebsiella pneumoniae ATCC 700721 / MGH 78578]; panD (Q2VZZ9) [Magnetospirillum magneticum, Magnetospirillum magneticum AMB-1 / ATCC 700264]; panD (Q2RM59) [Moorella thermoacetica, Moorella thermoacetica ATCC 39073 / JCM 9320]; panD (Q5F8Y9) [Neisseria gonorrhoeae, Neisseria gonorrhoeae ATCC 700825 / FA 1090]; panD (Q9HV68) [Pseudomonas aeruginosa, Pseudomonas aeruginosa ATCC 15692 / DSM 22644 / CIP 104116 / JCM 14847 / LMG 12228 / 1C / PRS 101 / PAO1]; panD (Q8XVU6) [Ralstonia solanacearum]; panD (P65662) [Salmonella enterica subsp. enterica serovar Typhimurium, Salmonella enterica subsp. enterica serovar Typhimurium LT2 / SGSC1412 / ATCC 700720]
Natural substrates and products: L-aspartate -> beta-alanine + CO2 [Legionella pneumophila, Halalkalibacterium halodurans, Corynebacterium glutamicum, Helicobacter pylori, Magnetospirillum magneticum, Moorella thermoacetica, Neisseria gonorrhoeae, Ralstonia solanacearum, Salmonella enterica subsp. enterica serovar Typhimurium, Klebsiella pneumoniae, Pseudomonas aeruginosa, Bordetella pertussis, Neisseria gonorrhoeae ATCC 700825 / FA 1090, Corynebacterium glutamicum ATCC 13032 / DSM 20300 / JCM 1318 / LMG 3730 / NCIMB 10025, Magnetospirillum magneticum AMB-1 / ATCC 700264, Helicobacter pylori 26695, Pseudomonas aeruginosa ATCC 15692 / DSM 22644 / CIP 104116 / JCM 14847 / LMG 12228 / 1C / PRS 101 / PAO1, Salmonella enterica subsp. enterica serovar Typhimurium LT2 / SGSC1412 / ATCC 700720, Halalkalibacterium halodurans ATCC BAA-125 / DSM 18197 / FERM 7344 / JCM 9153 / C-125, Klebsiella pneumoniae ATCC 700721 / MGH 78578, Moorella thermoacetica ATCC 39073 / JCM 9320, Bordetella pertussis Tohama I / ATCC BAA-589 / NCTC 13251]
Cofactors: the ancillary protein PanM (formerly YhhK) is required in vitro and in vivo for cleavage of the L-aspartate-alpha-decarboxylase zymogen [Salmonella enterica subsp. enterica serovar Typhimurium, Klebsiella pneumoniae, Pseudomonas aeruginosa]
Function: evolution (Salmonella enterica and Corynebacterium glutamicum L-aspartate-alpha-decarboxylases represent two different classes of homologues of these enzymes. Class I homologues require PanM for activation, while class II self cleave in the absence of PanM. Computer modeling of conserved amino acids using structure coordinates of PanM and L-aspartate-alpha-decarboxylase available in the protein data bank (RCSB PDB) reveal a putative site of interactions, analysis of self-cleavage mechanism of L-aspartate-alpha-decarboxylases. Phylogenetic distribution of prokaryotic L-aspartate-alpha-decarboxylase and PanM proteins, distribution of the two classes of PanD in the prokaryotes, overview) [Legionella pneumophila, Halalkalibacterium halodurans, Corynebacterium glutamicum, Helicobacter pylori, Magnetospirillum magneticum, Moorella thermoacetica, Neisseria gonorrhoeae, Ralstonia solanacearum, Salmonella enterica subsp. enterica serovar Typhimurium, Klebsiella pneumoniae, Pseudomonas aeruginosa, Bordetella pertussis]; malfunction (when expressed in the Salmonella enterica DELTApanM strain, all panD homologues from bacteria that also contain a panM gene (Salmonella enterica, Klebsiella pneumoniae, Pseudomonas aeruginosa) fail to restore growth on minimal medium) [Salmonella enterica subsp. enterica serovar Typhimurium]; the ancillary protein PanM (formerly YhhK) is required in vitro and in vivo for cleavage of the L-aspartate-alpha-decarboxylase zymogen [Salmonella enterica subsp. enterica serovar Typhimurium]; the L-aspartate-alpha-decarboxylase zymogen from Corynebacterium glutamicum does not require PanM to process its own maturation [Corynebacterium glutamicum]
Source tissue: 37°C is the optimal growth temperature of the bacterium [Salmonella enterica subsp. enterica serovar Typhimurium]
Post-translational modification: the L-aspartate-alpha-decarboxylase zymogen from Bacillus halodurans does not require PanM to process its own maturation [Halalkalibacterium halodurans, Bordetella pertussis]; the L-aspartate-alpha-decarboxylase zymogen from Corynebacterium glutamicum does not require PanM to process its own maturation [Corynebacterium glutamicum]; the L-aspartate-alpha-decarboxylase zymogen from Helicobacter pylori does not require PanM to process its own maturation [Helicobacter pylori]; the L-aspartate-alpha-decarboxylase zymogen from Legionella phneumophila does not require PanM to process its own maturation [Legionella pneumophila]; the L-aspartate-alpha-decarboxylase zymogen from Moorella thermoacetica does not require PanM to process its own maturation [Moorella thermoacetica]; the L-aspartate-alpha-decarboxylase zymogen from Neisseria gonorrhoeae does not require PanM to process its own maturation [Neisseria gonorrhoeae]; the L-aspartate-alpha-decarboxylase zymogen from Ralstonia solanacearum does not require PanM to process its own maturation [Ralstonia solanacearum]; the L-aspartate-alpha-decarboxylase zymogen Magnetospirillum magneticum does not require PanM to process its own maturation [Magnetospirillum magneticum]; proteolytic modification (the ancillary protein PanM (formerly YhhK) is required in vitro and in vivo for cleavage of the L-aspartate-alpha-decarboxylase zymogen. Conserved regions of PanM form a domain where putative interactions with L-aspartate-alpha-decarboxylases may interact, PanD and PanM structure comparisons, overview) [Salmonella enterica subsp. enterica serovar Typhimurium, Klebsiella pneumoniae, Pseudomonas aeruginosa]
Variants: generation of knockout mutants DELTApanD (JE13233) and DELTApanM (JE12555) strains [Salmonella enterica subsp. enterica serovar Typhimurium]
Cloning: gene panD, sequence comparisons and phylogenetic analysis, recombinant expression of the Bacillus halodurans enzyme in DELTApanD as well as DELTApanM mutant Samonella enterica strains can functionally complement both mutant strains and restore growth on minimal medium [Halalkalibacterium halodurans, Bordetella pertussis]; gene panD, sequence comparisons and phylogenetic analysis, recombinant expression of the Helicobacter pylori enzyme in DELTApanD as well as DELTApanM mutant Samonella enterica strains can functionally complement both mutant strains and restore growth on minimal medium [Helicobacter pylori]; gene panD, sequence comparisons and phylogenetic analysis, recombinant expression of the Klebsiella pneumoniae enzyme in DELTApanD as well as DELTApanM mutant Samonella enterica strains can functionally complement only the DELTApanD strain, but fails to restore growth on minimal medium in the DELTApanM strain [Klebsiella pneumoniae]; gene panD, sequence comparisons and phylogenetic analysis, recombinant expression of the Legionella phneumophila enzyme in DELTApanD as well as DELTApanM mutant Samonella enterica strains can functionally complement both mutant strains and restore growth on minimal medium [Legionella pneumophila]; gene panD, sequence comparisons and phylogenetic analysis, recombinant expression of the Magnetospirillum magneticum enzyme in DELTApanD as well as DELTApanM mutant Samonella enterica strains can functionally complement both mutant strains and restore growth on minimal medium [Magnetospirillum magneticum]; gene panD, sequence comparisons and phylogenetic analysis, recombinant expression of the Moorella thermoacetica enzyme in DELTApanD as well as DELTApanM mutant Samonella enterica strains can functionally complement both mutant strains and restore growth on minimal medium [Moorella thermoacetica]; gene panD, sequence comparisons and phylogenetic analysis, recombinant expression of the Neisseria gonorrhoeae enzyme in DELTApanD as well as DELTApanM mutant Samonella enterica strains can functionally complement both mutant strains and restore growth on minimal medium [Neisseria gonorrhoeae]; gene panD, sequence comparisons and phylogenetic analysis, recombinant expression of the Pseudomonas aeruginosa enzyme in DELTApanD as well as DELTApanM mutant Samonella enterica strains can functionally complement only the DELTApanD strain, but fails to restore growth on minimal medium in the DELTApanM strain [Pseudomonas aeruginosa]; gene panD, sequence comparisons and phylogenetic analysis, recombinant expression of the Ralstonia solanacearum enzyme in DELTApanD as well as DELTApanM mutant Samonella enterica strains can functionally complement both mutant strains and restore growth on minimal medium [Ralstonia solanacearum]; gene panD, sequence comparisons and phylogenetic analysis, recombinant expression of the Samonella enterica enzyme in DELTApanD as well as DELTApanM mutant Samonella enterica strains can functionally complement only the DELTApanD strain, but fails to restore growth on minimal medium in the DELTApanM strain [Salmonella enterica subsp. enterica serovar Typhimurium]; gene panD, sequence comparisons and phylogenetic analysis, the recombinant expression of the Corynabacterium glutamicum enzyme in DELTApanD as well as DELTApanM mutant Samonella enterica strains can functionally complement both mutant strains and restore growth on minimal medium [Corynebacterium glutamicum]
Names used: L-Aspartate-alpha-decarboxylase [Legionella pneumophila, Halalkalibacterium halodurans, Corynebacterium glutamicum, Helicobacter pylori, Magnetospirillum magneticum, Moorella thermoacetica, Neisseria gonorrhoeae, Ralstonia solanacearum, Salmonella enterica subsp. enterica serovar Typhimurium, Klebsiella pneumoniae, Pseudomonas aeruginosa, Bordetella pertussis]; PanD [Legionella pneumophila, Halalkalibacterium halodurans, Corynebacterium glutamicum, Helicobacter pylori, Magnetospirillum magneticum, Moorella thermoacetica, Neisseria gonorrhoeae, Ralstonia solanacearum, Salmonella enterica subsp. enterica serovar Typhimurium, Klebsiella pneumoniae, Pseudomonas aeruginosa, Bordetella pertussis]

Monteiro, D.C.F.; Patel, V.; Bartlett, C.P.; Nozaki, S.; Grant, T.D.; Gowdy, J.A.; Thompson, G.S.; Kalverda, A.P.; Snell, E.H.; Niki, H.; Pearson, A.R.; Webb, M.E. The structure of the PanD/PanZ protein complex reveals negative feedback regulation of pantothenate biosynthesis by coenzyme A (2015), Chem. Biol., 22, 492-503 .
Organisms: Escherichia coli
Cofactors: pyruvoyl cofactor (dependent on)
Activators (+): CoA (NMR spectroscopy demonstrates that CoA is an absolute requirement for PanD-PanZ complex formation, the binding site for AcCoA is very close to the protein-protein interface. PanZ promotes the activation of the zymogen of PanD to form aspartate alpha-decarboxylase (ADC) in a CoA-dependent manner); PanZ (structure of the complex of PanD and its activating factor PanZ, overview. Binding of AcCoA to PanZ is required to form the PanZ/PanD interface. PanZ-AcCoA activates PanD via selection of a reactive conformation of PanD. PanZ is essential for activation of the zymogen PanD to form the mature enzyme in vivo, and its deletion leads to beta-alanine auxotrophy. NMR spectroscopy demonstrates that CoA is an absolute requirement for PanD-PanZ complex formation. PanZ inhibits catalytic activity by activated PanD. Structural basis for activation, overview)
Inhibitors (-): CoA (the CoA-dependent interaction inhibits catalysis by the activated enzyme. Binding of acetyl-CoA to PanZ is required to form the PanZ/PanD interface. PanZ.AcCoA inhibits the activated enzyme regulating pantothenate biosynthesis. The binding site for AcCoA is very close to the protein-protein interface. Structure of the complex of PanD and its activating factor PanZ with bound CoA, overview); PanZ (structure of the complex of PanD and its activating factor PanZ, overview. Binding of acetyl-CoA to PanZ is required to form the PanZ/PanD interface. PanZ-AcCoA activates PanD via selection of a reactive conformation of PanD. PanZ is essential for activation of the zymogen PanD to form the mature enzyme in vivo, and its deletion leads to beta-alanine auxotrophy. NMR spectroscopy dmonstrates that CoA is an absolute requirement for PanD-PanZ complex formation. PanZ inhibits catalytic activity by activated PanD)
Function: malfunction (protein PanZ is essential for activation of the zymogen PanD to form ADC in vivo, and its deletion leads to beta-alanine auxotrophy); metabolism (the structure of the PanD/PanZ protein complex reveals negative feedback regulation of pantothenate biosynthesis by coenzyme A, regulatory model whereby the mature enzyme activity is limited and regulated by the concentration of CoA in the cell. Inhibition of mature enzyme catalysis reveals a second global role for PanZ in regulation of pantothenate biosynthesis. Such inhibitory activity is actually the primary metabolic role of PanZ, although the activation is also clearly essential); NMR analysis of the PanD-PanZ-AcCoA complex; physiological function (the enzyme is involved in the regulation of pantothenate biosynthesis)
Post-translational modification: proteolytic modification (PanZ promotes the activation of the zymogen of PanD to form aspartate alpha-decarboxylase (ADC) in a CoA-dependent manner. Binding of PanZ promotes PanD processing, catalytic mechanism, detailed overview. Before binding of PanZ, the carbonyl of Gly24 forms a hydrogen bond to the side chain of Thr57. Binding of PanZ induces a conformation change in the peptide chain rotating the carbonyl of Gly24 to hydrogen bond to Tyr58 and shifting the hydroxyl of Ser25 to a position where reaction is possible. Following attack of the Ser25 hydroxyl on the carbonyl of Gly24 to form the oxyoxazolidine intermediate III, the side chain of Thr57 donates a proton to facilitate cleavage of the C-N bond to form the ester intermediate IV. The deprotonated Thr57 residue is then able to remove the a proton from Ser25 to cleave the peptide chain and generate a dehydroalanine residue V, which hydrolyzes to form the active enzyme)
Variants: T57V (site-directed mutagenesis, an inactivatable PanD mutant)
Crystal structure: purified recombinant protein complex PanD-PanZ-AcCoA, protein complexes are prepared with a 10:11 ratio of PanD to PanZ at a total protein concentration of 9-11 mg/ml, and a 2fold molar excess (with respect to PanZ) of acetyl-CoA. Crystals are obtained in 20% w/v PEG 3350, 0.1 M Bis-Tris propane, pH 7.4, and 0.2 M potassium thiocyanate, X-ray diffraction structure determination and analysis at 1.6 A resolution
Names used: ADC; PanD

Deng, S.; Zhang, J.; Cai, Z.; Li, Y. Characterization of L-aspartate-alpha-decarboxylase from Bacillus subtilis (2015), Chin. J. Biotechnol., 31, 1184-1193 .
Organisms: Bacillus subtilis, Bacillus subtilis 168, Corynebacterium glutamicum, Corynebacterium glutamicum DSM 20300, Escherichia coli
Protein: panD (P52999) [Bacillus subtilis, Bacillus subtilis 168]; panD (Q9X4N0) [Corynebacterium glutamicum, Corynebacterium glutamicum DSM 20300]; panD (P0A790) [Escherichia coli]
Natural substrates and products: L-aspartate -> beta-alanine + CO2 [Corynebacterium glutamicum, Escherichia coli, Bacillus subtilis, Bacillus subtilis 168, Corynebacterium glutamicum DSM 20300]
Activators (+): PanZ (the enzyme requires activation by PanZ to be posttranslationally cleaved) [Escherichia coli]
Specific activity: 0.98 µmol/min/mg (pH and temperature not specified in the publication) [Escherichia coli]; 7.52 µmol/min/mg (pH and temperature not specified in the publication) [Corynebacterium glutamicum]; 8.4 µmol/min/mg (pH and temperature not specified in the publication) [Bacillus subtilis]
Post-translational modification: proteolytic modification (the enzyme performs self-cleavage posttranslationally) [Corynebacterium glutamicum, Bacillus subtilis]; proteolytic modification (the enzyme requires activation by PanZ to be posttranslationally cleaved) [Escherichia coli]
pH optimum: 6.5 [Corynebacterium glutamicum, Bacillus subtilis]
Temperature optimum: 60 °C [Bacillus subtilis]; 65 °C [Corynebacterium glutamicum]
Application: synthesis (the enzyme is used for industrial production of beta-alanine from L-aspartate) [Corynebacterium glutamicum, Escherichia coli, Bacillus subtilis]
Names used: L-Aspartate-alpha-decarboxylase [Corynebacterium glutamicum, Escherichia coli, Bacillus subtilis]; PanD [Corynebacterium glutamicum, Escherichia coli, Bacillus subtilis]

Gliessman, J.R.; Kremer, T.A.; Sangani, A.A.; Jones-Burrage, S.E.; McKinlay, J.B. Pantothenate auxotrophy in Zymomonas mobilis ZM4 is due to a lack of aspartate decarboxylase activity (2017), FEMS Microbiol. Lett., 364, fnx113 .
Organisms: Escherichia coli, no activity in Zymomonas mobilis, no activity in Zymomonas mobilis ZM4 / ATCC 31821 / CP4
Protein: panD (P0A790) [Escherichia coli]; Zymomonas mobilis ZM4 is auxotrophic for beta-alanine but not for pantoate. Strain ZM4 shows pantothenate auxotrophy due to the absence of the single gene, panD, encoding aspartate 1-decarboxylase. Heterologous expression of Escherichia coli PanD in Zymomonas mobilis or supplementation of the growth medium with the product of PanD activity, beta-alanine, eliminates the need for exogenous pantothenate [no activity in Zymomonas mobilis, no activity in Zymomonas mobilis ZM4 / ATCC 31821 / CP4]
Natural substrates and products: L-aspartate -> beta-alanine + CO2 [Escherichia coli]
Cloning: gene panD, functional recombinant expression in enzyme-deficient Zymomonas mobilis strain ZM4, the heterologous expression of the Escherichia coli enzyme eliminates the need for exogenous pantothenate by the auxotrophic strain, that is incapable of making both beta-alanine and pantoate. beta-Alanine can substitute for pantothenate (pan) to support strain ZM4 growth [Escherichia coli]
Names used: PanD [Escherichia coli]

Tomita, H.; Yokooji, Y.; Ishibashi, T.; Imanaka, T.; Atomi, H. An archaeal glutamate decarboxylase homolog functions as an aspartate decarboxylase and is involved in beta-alanine and coenzyme A biosynthesis (2014), J. Bacteriol., 196, 1222-1230 .
Organisms: Thermococcus kodakarensis, Thermococcus kodakarensis ATCC BAA-918 / JCM 12380 / KOD1
Protein: mfnA (Q5JJ82) (i.e. Pyrococcus kodakaraensis) [Thermococcus kodakarensis, Thermococcus kodakarensis ATCC BAA-918 / JCM 12380 / KOD1]
Natural substrates and products: L-aspartate -> beta-alanine + CO2 [Thermococcus kodakarensis, Thermococcus kodakarensis ATCC BAA-918 / JCM 12380 / KOD1]; the enzyme is a glutamate decarboxylase (GAD) homologue encoded by gene TK1814. The recombinant bifunctional TK1814 protein displays not only GAD activity but also ADC activity using pyridoxal 5'-phosphate as a cofactor [Thermococcus kodakarensis, Thermococcus kodakarensis ATCC BAA-918 / JCM 12380 / KOD1]
Substrates and products: the kcat/Km value with Asp is much higher than that with Glu, suggesting that Asp is the preferred substrate of the TK1814 protein [Thermococcus kodakarensis, Thermococcus kodakarensis ATCC BAA-918 / JCM 12380 / KOD1]
Cofactors: pyridoxal 5'-phosphate (dependent on) [Thermococcus kodakarensis]
KM: Michaelis-Menten kinetics [Thermococcus kodakarensis]
Function: evolution (TK1814 homologues are distributed in a wide range of archaea and may be responsible for beta-alanine biosynthesis in these organisms. The GAD-type proteins from bacteria and those from plants, fungi, and yeast are actually GADs, as diverse members of this clade have been experimentally shown to display GAD activity. The six members of GAD-type proteins from mammals and acari (an arachnid subclass) are proven to be authentic GADs, but GADL1 from mammals and GAD-type proteins from insects within this clade have been shown to be ADCs and do not harbor the corresponding Asn residues that are important for recognition of gamma-carboxylate of Glu in human GAD65 (Asn203 in human GAD65). The ADC-type proteins from bacteria can be expected to function as ADCs, but none of the ADC-type proteins from hyperthermophilic bacteria (from Aquifex aeolicus) or from archaea have been examined) [Thermococcus kodakarensis]; malfunction (gene disruption of TK1814 results in a strain that cannot grow in standard medium. Addition of beta-alanine, 4'-phosphopantothenate, or CoA complements the growth defect, whereas gamma-aminobutyrate (GABA) cannot complement) [Thermococcus kodakarensis]; physiological function (the enzyme is a a glutamate decarboxylase (GAD) homologue encoded by gene TK1814. The recombinant bifunctional TK1814 protein displays not only GAD activity but also ADC activity using pyridoxal 5'-phosphate as a cofactor. The GAD activity of TK1814 is not necessary for growth) [Thermococcus kodakarensis]
Source tissue: anaerobic cultivation at 85°C in a nutrient-rich medium [Thermococcus kodakarensis]
Variants: construction of a TK1814 gene disruption strain, phenotype, overview. The TK1814 strain does not show growth for 24 h, suggesting that the ADC and/or GAD activities of TK1814 are essential for growth in this medium. When exogenous beta-alanine, the product of ADC activity, is added to the medium, the growth defects are almost fully recovered. In contrast, the addition of GABA, the product of GAD activity, does not complement TK1814 disruption at all [Thermococcus kodakarensis]
Subunits: dimer (recombinant GAD) [Thermococcus kodakarensis]; the Escherichia coli aspartate decarboxylase, ADC, is hexameric [Thermococcus kodakarensis]
pH optimum: 8 (assay at) [Thermococcus kodakarensis]
Temperature optimum: 85 °C (assay at) [Thermococcus kodakarensis]
Cloning: gene TK1814, phylogenetic analysis, recombinant overexpression in Escherichia coli strain BL21-CodonPlus(DE3)-RIL [Thermococcus kodakarensis]
Names used: ADC [Thermococcus kodakarensis]; aspartate decarboxylase [Thermococcus kodakarensis]; MfnA [Thermococcus kodakarensis]; TK1814 [Thermococcus kodakarensis]

Zhang, T.; Zhang, R.; Xu, M.; Zhang, X.; Yang, T.; Liu, F.; Yang, S.; Rao, Z. Glu56Ser mutation improves the enzymatic activity and catalytic stability of Bacillus subtilis L-aspartate alpha-decarboxylase for an efficient beta-alanine production (2018), Process Biochem., 70, 117-123 .
Organisms: Bacillus subtilis, Bacillus subtilis 168, Corynebacterium glutamicum, Corynebacterium glutamicum ATCC 13032 / DSM 20300 / JCM 1318 / LMG 3730 / NCIMB 10025, Escherichia coli, Lactiplantibacillus plantarum, Lactiplantibacillus plantarum ATCC BAA-793 / NCIMB 8826 / WCFS1
Protein: panD (P52999) [Bacillus subtilis, Bacillus subtilis 168]; panD (Q9X4N0) [Corynebacterium glutamicum, Corynebacterium glutamicum ATCC 13032 / DSM 20300 / JCM 1318 / LMG 3730 / NCIMB 10025]; panD (P0A790) [Escherichia coli]; panD (Q88Z02) [Lactiplantibacillus plantarum, Lactiplantibacillus plantarum ATCC BAA-793 / NCIMB 8826 / WCFS1]
Natural substrates and products: L-aspartate -> beta-alanine + CO2 [Corynebacterium glutamicum, Escherichia coli, Bacillus subtilis, Lactiplantibacillus plantarum, Bacillus subtilis 168, Corynebacterium glutamicum ATCC 13032 / DSM 20300 / JCM 1318 / LMG 3730 / NCIMB 10025, Lactiplantibacillus plantarum ATCC BAA-793 / NCIMB 8826 / WCFS1]
Specific activity: 1.5 µmol/min/mg (pH 7.0, 37°C, recombinant enzyme) [Lactiplantibacillus plantarum]; 2.4 µmol/min/mg (pH 7.0, 37°C, recombinant enzyme) [Corynebacterium glutamicum]; 4.7 µmol/min/mg (pH 7.0, 37°C, recombinant enzyme) [Bacillus subtilis]; 5.5 µmol/min/mg (pH 7.0, 70°C, recombinant enzyme) [Lactiplantibacillus plantarum]; 9.6 µmol/min/mg (pH 7.0, 70°C, recombinant enzyme) [Corynebacterium glutamicum]; 15.7 µmol/min/mg (pH 7.0, 65°C, recombinant enzyme) [Bacillus subtilis]
Function: evolution (there are two primary types of ADCs produced from living organisms. One type is an insect ADC, which uses pyridoxal 5'-phosphate (PLP) as a cofactor. The other is bacterial ADC, which uses pyruvate as a cofactor) [Corynebacterium glutamicum, Escherichia coli, Bacillus subtilis, Lactiplantibacillus plantarum]; malfunction (the Glu56Ser mutation improves the enzymatic activity and catalytic stability of L-aspartate alpha-decarboxylase for an efficient beta-alanine production. The E56S mutant shows an approximately 1.4fold increased residual activity compared with the wild-type during 2 h reaction at 37°C, suggesting that the E56S mutation attenuated the mechanism-based inactivation of the enzyme) [Bacillus subtilis]; structural homology modeling BsADC using the Escherichia coli ADC structure, PDB ID 1PQE, as template [Bacillus subtilis]; physiological function (L-aspartate alpha-decarboxylase is the key enzyme that catalyzes the decarboxylation of L-aspartate to beta-alanine, the only naturally occurring beta-amino acid) [Corynebacterium glutamicum, Escherichia coli, Bacillus subtilis, Lactiplantibacillus plantarum]
Post-translational modification: proteolytic modification (bacterial ADC is usually translated into an inactive zymogen. The initially inactive recombinant Pi-protein ADC of approximately 14 kDa self-cleaves to form an active enzyme consisting of alpha-protein (approximately 11 kDa) and beta-protein (approximately 3 kDa). The enzyme completely self-cleaves and self-maturates, zymogen is proteolytically cleaved at the Gly24-Ser25 site) [Corynebacterium glutamicum, Bacillus subtilis, Lactiplantibacillus plantarum]; proteolytic modification (bacterial ADC is usually translated into an inactive zymogen. The zymogen is proteolytically cleaved at the Gly24-Ser25 site. The Escherichia coli ADC requires a Gcn5-like N-acetyltransferase, named PanM (also called PanZ), to help it reach complete maturation) [Escherichia coli]
Variants: D41G (site-directed mutagenesis, the mutation improves the enzyme activity compared to wild-type) [Bacillus subtilis]; E56S (site-directed mutagenesis, the Glu56Ser mutation improves the enzymatic activity and catalytic stability of L-aspartate alpha-decarboxylase for an efficient beta-alanine production, but no significant effect on the cell growth properties or the molecular weight of BsADC. The E56S mutant shows a 1.6fold higher activity and an approximately 1.4fold increased residual activity compared with the wild-type during 2 h reaction at 37°C, suggesting that the E56S mutation attenuates the mechanism-based inactivation of the enzyme. The mutant enzyme catalyzes the beta-alanine synthesis with a very high product yield of 215.3 g per liter culture. In BsADC, Glu56 corresponds to Ser56 in the center channel of the homotetramer ADC from Escherichia coli. Due to the shorter side chain of Ser56, the Glu56-to-Ser56 mutation may enhance the import of the Asp substrate and export of the beta-alanine product in the tetramer channel) [Bacillus subtilis]; K63E (site-directed mutagenesis, the mutation improves the enzyme activity compared to wild-type) [Bacillus subtilis]
Subunits: tetramer (the bacterial ADC is a tetramer containing approximately 120 amino acids in each subunit) [Corynebacterium glutamicum, Escherichia coli, Bacillus subtilis, Lactiplantibacillus plantarum]
pH optimum: 6.5 (recombinant enzyme) [Corynebacterium glutamicum, Lactiplantibacillus plantarum]; 7 (recombinant enzyme) [Bacillus subtilis]
pH range: 4-11 (activity range, profile overview) [Corynebacterium glutamicum, Lactiplantibacillus plantarum]; 5-10 (activity range, profile overview) [Bacillus subtilis]
Temperature optimum: 65 °C (recombinant enzyme) [Bacillus subtilis]; 70 °C (recombinant enzyme) [Corynebacterium glutamicum, Lactiplantibacillus plantarum]
Temperature range: 35-90 °C (measured range, activity profile overview) [Corynebacterium glutamicum, Bacillus subtilis, Lactiplantibacillus plantarum]
pI: 5.12 (enzyme mutant K63E, sequence calculation) [Bacillus subtilis]; 5.6 (wild-type enzyme, sequence calculation) [Bacillus subtilis]; 5.65 (enzyme mutant D41G, sequence calculation) [Bacillus subtilis]; 6.09 (enzyme mutant E56S, sequence calculation) [Bacillus subtilis]
Cloning: gene panD, recombinant expression of His-tagged wild-type and mutant enzymes in Escherichia coli strain BL21(DE3), the enzyme is initially translated as inactive Pi-protein [Bacillus subtilis]; gene panD, recombinant expression of His-tagged wild-type enzyme in Escherichia coli strain BL21(DE3), the enzyme is initially translated as inactive Pi-protein [Corynebacterium glutamicum, Lactiplantibacillus plantarum]
Purification: recombinant His-tagged wild-type and mutant enzymes from Escherichia coli strain BL21(DE3) by nickel affinity chromatography [Bacillus subtilis]; recombinant His-tagged wild-type enzyme from Escherichia coli strain BL21(DE3) by nickel affinity chromatography [Corynebacterium glutamicum, Lactiplantibacillus plantarum]
Names used: ADC [Corynebacterium glutamicum, Escherichia coli, Bacillus subtilis, Lactiplantibacillus plantarum]; BsADC [Bacillus subtilis, Lactiplantibacillus plantarum]; CgADC [Corynebacterium glutamicum]; GcADC [Escherichia coli]; L-Aspartate alpha-decarboxylase [Corynebacterium glutamicum, Escherichia coli, Bacillus subtilis, Lactiplantibacillus plantarum]; PanD [Corynebacterium glutamicum, Escherichia coli, Bacillus subtilis, Lactiplantibacillus plantarum]